Fenoxanil
KEGG compound C18519

Properties
* Formula: C15H18Cl2N2O2
* Exact mass: 328.0745
* Mol weight: 329.2216

Classification
* Pesticides > Pesticides > Fungicides > Amide fungicides

Cross-references
* CAS: 115852-48-7
* PubChem: 124489193
* ChEBI: 81800
